M 50367
Mus musculus, Comparative Toxicogenomics Database, MeSH C119626

M 50367 results in increased degradation of protein:
- Ahr (PMID 18179178)

Interactions in context:
- M 50367 binds to and results in increased activity of AHR protein (PMID 18179178)
- [M 50367 binds to and results in increased activity of AHR protein] which results in increased activity of CYP1B1 protein (PMID 18179178)
- [M 50367 binds to and results in increased activity of AHR protein] which results in increased activity of UGT1A2 protein (PMID 18179178)
- M 50367 inhibits the reaction [2-azido-3-iodo-7,8-dibromodibenzo-1,4-dioxin binds to AHR protein] (PMID 18179178)
